Pathway: UMP biosynthesis via de novo pathway
Organism: Staphylococcus aureus (strain USA300 / TCH1516)

Class: Pyrimidine metabolism

Sub-pathway: (S)-dihydroorotate from bicarbonate
Step 1 of 3: Carbamoyl phosphate synthase large chain, gene carB (USA300HOU_1141), UniProt A8Z3P0, EC 6.3.4.16, 6.3.5.5
  hydrogencarbonate + L-glutamine + 2 ATP + H2O = carbamoyl phosphate + L-glutamate + 2 ADP + phosphate + 2 H(+) [RHEA:18633]
  hydrogencarbonate + NH4(+) + 2 ATP = carbamoyl phosphate + 2 ADP + phosphate + 2 H(+) [RHEA:18029]
  Cofactors: Mg(2+), Mn(2+)
  Function: Large subunit of the glutamine-dependent carbamoyl phosphate synthetase (CPSase). CPSase catalyzes the formation of carbamoyl phosphate from the ammonia moiety of glutamine, carbonate, and phosphate donated by ATP, constituting the first step of 2 biosynthetic pathways, one leading to arginine and/or urea and the other to pyrimidine nucleotides. The large subunit (synthetase) binds the substrates ammonia (free or transferred from glutamine from the small subunit), hydrogencarbonate and ATP and carries out an ATP-coupled ligase reaction, activating hydrogencarbonate by forming carboxy phosphate which reacts with ammonia to form carbamoyl phosphate.
  Evidence for the pathway: by sequence model
Step 2 of 3: Aspartate carbamoyltransferase catalytic subunit, gene pyrB (USA300HOU_1138), UniProt A8Z3N7, EC 2.1.3.2
  carbamoyl phosphate + L-aspartate = N-carbamoyl-L-aspartate + phosphate + H(+) [RHEA:20013]
  Evidence for the pathway: by sequence model
